A KEGG ortholog group

Pathways:
MicroRNAs in cancer (map05206)

Functional classification:
KEGG Orthology (KO) > Brite Hierarchies > Protein families: signaling and cellular processes > Exosome
KEGG Orthology (KO) > Brite Hierarchies > RNA family > Non-coding RNAs
Exosome > Exosomal RNA > Exosomal RNA of haemopoietic cells
Exosome > Exosomal RNA > Exosomal RNA of breast milk
Non-coding RNAs > Other eukaryotic RNA > Micro RNA

The ortholog described above: microRNA 222
KEGG ortholog K17011
Symbol: MIR222

Genes in model organisms:
Homo sapiens (human): MIR222
Mus musculus (house mouse): Mir222
Rattus norvegicus (rat): Mir222
Danio rerio (zebrafish): mir222b, dre-mir-222

References:
Garofalo M et al. miR221/222 in cancer: their role in tumor progression and response to therapy. Curr Mol Med 12:27-33 (2012) PMID:22082479
